Organism: Actinobacillus pleuropneumoniae serotype 7 (strain AP76)

Sub-pathway: L-valine from pyruvate
Step 3 of 4: Dihydroxy-acid dehydratase, gene ilvD (APP7_0096), UniProt B3GZT6, EC 4.2.1.9
  (2R)-2,3-dihydroxy-3-methylbutanoate => 3-methyl-2-oxobutanoate + H2O [RHEA:24809]
  (2R,3R)-2,3-dihydroxy-3-methylpentanoate => (S)-3-methyl-2-oxopentanoate + H2O [RHEA:27694]
  Cofactors: [2Fe-2S] cluster, Mg(2+)
  Function: Functions in the biosynthesis of branched-chain amino acids. Catalyzes the dehydration of (2R,3R)-2,3-dihydroxy-3-methylpentanoate (2,3-dihydroxy-3-methylvalerate) into 2-oxo-3-methylpentanoate (2-oxo-3-methylvalerate) and of (2R)-2,3-dihydroxy-3-methylbutanoate (2,3-dihydroxyisovalerate) into 2-oxo-3-methylbutanoate (2-oxoisovalerate), the penultimate precursor to L-isoleucine and L-valine, respectively.
  Evidence for the pathway: by sequence model

Pathway: L-valine biosynthesis (amino-acid biosynthesis) in Actinobacillus pleuropneumoniae serotype 7 (strain AP76).
